# Mefenamic acid Predicted Metabolism Pathway new (PW176089)

Organism: Homo sapiens
Category: Metabolic

## Description
Metabolites of Mefenamic acid are predicted with biotransformer.

## Proteins
Cytochrome P450 3A4 (CYP3A4, P08684)

## Compounds and other labels in the diagram
Liver; Mefenamic acid

## References
PMID 35536252